Receptor: TSPAN17
Organism: Homo sapiens
Protein name: Tetraspanin-17

Ligands in cell-cell communication lists:
- ADAM10 (Disintegrin and metalloproteinase domain-containing protein 10): listed by CellTalkDB, Cellinker (via LIANA), LIANA consensus, NicheNet v2; PMID 23035126